CLSPN: pathway-derived functional interactions
Reactome functional interaction network. Organism: Homo sapiens.

- CLSPN is acted on by [activation] PLK1, YWHAZ.
- CLSPN is acted on by [catalysis, same complex, shared input] ATR, ATRIP.
- CLSPN is acted on by [catalysis] CASP7.
- CLSPN is functionally linked, without direction, to [same complex, shared input] ATM, BARD1, BLM, BRCA1, BRIP1, CDC45, CDC6, CDC7, CDK2, CEP164, CHEK1, DBF4, DNA2, EXO1, HUS1, KAT5, MCM10, MCM2, MCM3, MCM4, MCM5, MCM6, MCM7, MCM8, MRE11, NBN, ORC1, ORC2, ORC3, ORC4, ORC5, ORC6, RAD1, RAD17, RAD50, RAD9A, RAD9B, RBBP8, RFC2, RFC3, RFC4, RFC5, RHNO1, RMI1, RMI2, RPA1, RPA2, RPA3, TIMELESS, TIPIN, TOP3A, TOPBP1, WRN.
- CLSPN is functionally linked, without direction, to [same complex] USP28.